A drug

Efficacy:
* Pharmaceutic aid (gelation)

Class:
* Gastrointestinal agent
* DG01975  Agents for peptic ulcer
* DG02008  Gastric mucosal protectant

Name of this drug: Potassium alginate (NF)
KEGG drug D08977

Classification:
* Anatomical Therapeutic Chemical (ATC) classification > A ALIMENTARY TRACT AND METABOLISM > A02 DRUGS FOR ACID RELATED DISORDERS > A02B DRUGS FOR PEPTIC ULCER AND GASTRO-OESOPHAGEAL REFLUX DISEASE (GORD) > A02BX Other drugs for peptic ulcer and gastro-oesophageal reflux disease (GORD) > A02BX13 Alginic acid
* Drug groups > Gastrointestinal agent > DG01975  Agents for peptic ulcer > DG02008  Gastric mucosal protectant > DG00028  Alginic acid

Comment:
* ATC code: A02BX13
* Chemical structure group: DG00028
* Product (DG00028): D03336<JP>

Cross-references:
* CAS: 9005-36-1
* PubChem: 96025660
